# biuret amidohydrolase
KEGG reaction R05563

Equation
Biuret + H2O <=> Urea-1-carboxylate + Ammonia

Compounds
  H2O (C00001, H2O)
  Ammonia (C00014, NH3)
  Urea-1-carboxylate (C01010, C2H4N2O3)
  Biuret (C06555, C2H5N3O2)

Substrate-product pairs
  Urea-1-carboxylate / Biuret (RC01287)

Pathways
  Atrazine degradation (map00791)
  Metabolic pathways (map01100)
  Microbial metabolism in diverse environments (map01120)

Enzymes
  biuret amidohydrolase (EC 3.5.1.84)

Orthologs
  biuret amidohydrolase (biuH, K23359)

Cross-references
  RHEA: 17528
